# Sp transcription factors
Organism: Homo sapiens
Source: HGNC, mainclass

Members (9):
1. SP1, SP2, SP3, SP4, SP5, SP6, SP7, SP8, SP9